Triumvirate of NFKB, inflammation and cytokine storm in COVID-19
The triumvirate of NF-κB, inflammation and cytokine storm in COVID-19. Ali Attiq, et al. Int Immunopharmacol. 2021 Dec;101:108255-108255. PMC8516728, F2

Activation of NF-κB pathway and its cross-talk with cell signalling pathways in cytokine storm. Angiotensin-converting enzyme 2 (ACE2) receptor serves as a binding and entry site for SARS-CoV-2. Upon binding, SARS-CoV-2 activates the serine protease TMPRSS2, allowing viral access into the host cell through endocytosis. While inside the endosomes, single-stranded viral RNA activates the two toll-like receptors (TLR), including TLR7 and TLR8. As the double-stranded RNA starts to accumulate due to the viral replication, it gets quickly identified by TLR3, resulting in the activation of TLR7/8 and TLR3. Activation of these receptors, followed by the recruitment of signal transfer proteins MyD88, IRAK, IKKε and TRAF6, upregulate the transcription of the interferon-regulator factor (IRF) family. Activation of TLR7/8- and TLR3-derived IKK (IκB kinases) pave the pathway for the phosphorylation of inhibitory IκBa, followed by ubiquitination and proteasomal degradation, which results in the translocation of NF-κB heterodimer complexes to the nucleus. The final activation sequence involves the NF-κB cross-talk with numerous cytokine and TLR-mediated cell signalling pathways that depend upon the binding of TNFα and IL-1 to TLR4. Subsequently, the spike proteins of SARS-CoV-2 have been shown to induce TLR4-mediated and endoplasmic reticulum (ER) stress-induced NF-κB activation. Moreover, IFN-α/β binding with IFNR dimer receptors activates the JAK-STAT pathway, which renders the production and subsequent nuclear translocation of STAT1, STAT2 and IRF9 complex. The complex potentiates the transcriptional activity of NF-κB and IFN-stimulated genes (ISG). Additionally, activation of angiotensin-1-receptor (AT1R) imparts pro-inflammatory cytokine activity to angiotensin II, which is capable of inducing NF-κB, disintegrin and metalloprotease 17 (ADAM17). Altogether, activation of NF-κB, disintegrin and ADAM17 promotes the production of TNF- α and epidermal growth factor receptor (EGFR) ligands, which promote the self-activating of NF-κB cycle. Hyperactivation of NF-κB upregulates the expression of multiple genes involved in the production of inflammatory cytokine, chemokines, adhesion molecules, and acute-phase proteins.

Possible Homo sapiens genes, matched automatically to the figure's text: ADAM17, STAT3, ACE2, TMPRSS2, TLR3, TLR7, IRF7, IFNR, STAT2, IRF9, TRADD
Possible Mus musculus genes, matched automatically to the figure's text: Adam17, Stat3, Ace2, Tmprss2, Tlr3, Tlr7, Irf7, Stat2, Tyk2, Irf9, Rip, Tradd
